ZDB-PUB-190914-7 enabled by atp5fa1 Drer
GO-CAM causal activity model. Organism: Danio rerio.
Gene products: atp5f1a

Activities:
1. lipoteichoic acid binding, enabled by atp5f1a [direct assay: PMID 31518507]
   is causally upstream of or within, positive effect (+) defense response to bacterium [mutant phenotype: PMID 31518507]